Vascular endothelial growth factor B (gene VEGFB, UniProt Q9XS49, BMDBP01416)

Organism: Bos taurus
Type: enzyme
General function: Involved in growth factor activity
Specific function: Growth factor for endothelial cells. VEGF-B167 binds heparin and neuropilin-1 whereas the binding to neuropilin-1 of VEGF-B186 is regulated by proteolysis (By similarity).

Associated metabolites:
Heparin